spa17 (ZFIN:ZDB-GENE-061027-337)
Organism: Danio rerio
Type: Gene Ontology causal activity model

Annotated activities:
- spa17 acts causally upstream of or within cilium movement [mutant phenotype: PMID 25139857]
Other statements:
- spa17 (located in motile cilium) [direct assay: PMID 25139857]